Our study identifies PMEPA1 as a central regulator of EMT and metastasis in BTC
PMEPA1 modulates YAP1 nuclear translocation to disrupt EMT subtypes and promote metastasis in Biliary tract cancer. Wenwen Xu, et al. Cell Death Dis. 2026 Dec;17(1). PMC13172513, F0

Our study identifies PMEPA1 as a central regulator of EMT and metastasis in BTC. The PMEPA1-a isoform bypasses the tumor-suppressive Hippo pathway by inhibiting LATS1/2 kinase activity. This liberates YAP1 to translocate into the nucleus and initiate a pro-EMT gene expression program. Finally, we demonstrate that the drug candidate SN-38 suppresses metastasis by interfering with this PMEPA1/YAP1 signaling module

Candidate Homo sapiens genes, from OCR of the figure and alias matching: PMEPA1, LATS2, LATS1, YAP1, BTC
